# squalene,NADPH-hemoprotein:oxygen oxidoreductase (2,3-epoxidizing)
KEGG reaction R02873

[Equation]
Squalene + Reduced acceptor + Oxygen <=> (S)-2,3-Epoxysqualene + Acceptor + H2O

[Orthologs]
* squalene monooxygenase (SQLE, ERG1, K00511): human SQLE; budding yeast ERG1; Arabidopsis XF1, SQE2, SQE3, SQP2, SQP1, SQE6

[Comment]
* Acceptor may be ferricytochrome b5, and re-reduced by NADPH
* Reactant pair
* C00751_C01054 main
